RHEA:68232: L-cysteine(in) + Na(+)(in) = L-cysteine(out) + Na(+)(out)

Left side:
- L-cysteine [L-cysteine zwitterion] (inside): CHEBI:35235; formula C3H7NO2S, charge 0; SMILES [NH3+][C@@H](CS)C(=O)[O-]
- Na(+) [sodium(1+)] (inside): CHEBI:29101; formula Na, charge 1; SMILES [Na+]
Right side:
- L-cysteine [L-cysteine zwitterion] (outside): CHEBI:35235; formula C3H7NO2S, charge 0; SMILES [NH3+][C@@H](CS)C(=O)[O-]
- Na(+) [sodium(1+)] (outside): CHEBI:29101; formula Na, charge 1; SMILES [Na+]
Reaction SMILES (left to right): [NH3+][C@@H](CS)C(=O)[O-].[Na+]>>[NH3+][C@@H](CS)C(=O)[O-].[Na+]
Status: approved, transport across a membrane, chemically balanced.
Cross-references: Reactome R-HSA-352059.3; Reactome R-HSA-352354.3; Reactome R-HSA-375473.3

Enzymes curated in Swiss-Prot (17 proteins, 5 organisms):
- Homo sapiens (Human): SLC6A19, Sodium-dependent neutral amino acid transporter B(0)AT1 (Q695T7; experimental; PMID:15286787); SLC38A4, Sodium-coupled neutral amino acid transporter 4 (Q969I6; physiological direction right-to-left; by similarity); SLC38A1, Sodium-coupled neutral amino acid symporter 1 (Q9H2H9; physiological direction right-to-left; by similarity); SLC6A15, Sodium-dependent neutral amino acid transporter B(0)AT2 (Q9H2J7; experimental; PMID:16226721)
- Rattus norvegicus (Rat): Slc6a15, Sodium-dependent neutral amino acid transporter B(0)AT2 (Q08469; by similarity); Slc6a19, Sodium-dependent neutral amino acid transporter B(0)AT1 (Q2A865; by similarity); Slc38a4, Sodium-coupled neutral amino acid transporter 4 (Q9EQ25; physiological direction right-to-left; experimental; PMID:11118514); Slc38a1, Sodium-coupled neutral amino acid symporter 1 (Q9JM15; physiological direction right-to-left; experimental; PMID:11692272, PMID:11756489, PMID:12684517)
- Bos taurus (Bovine): SLC6A15, Sodium-dependent neutral amino acid transporter B(0)AT2 (Q9XS59; by similarity)
- Mus musculus (Mouse): Slc6a15, Sodium-dependent neutral amino acid transporter B(0)AT2 (Q8BG16; by similarity); Slc38a1, Sodium-coupled neutral amino acid symporter 1 (Q8K2P7; physiological direction right-to-left; by similarity); Slc38a4, Sodium-coupled neutral amino acid transporter 4 (Q8R1S9; physiological direction right-to-left; by similarity); Slc6a19, Sodium-dependent neutral amino acid transporter B(0)AT1 (Q9D687; by similarity)
- Pongo abelii (Sumatran orangutan) (Pongo pygmaeus abelii): SLC38A1, Sodium-coupled neutral amino acid symporter 1 (Q5R443; physiological direction right-to-left; by similarity); SLC6A19, Sodium-dependent neutral amino acid transporter B(0)AT1 (Q5R6J1; by similarity); SLC6A15, Sodium-dependent neutral amino acid transporter B(0)AT2 (Q5R9C2; by similarity); SLC38A4, Sodium-coupled neutral amino acid transporter 4 (Q5RE87; physiological direction right-to-left; by similarity)

Literature: PMID:16226721, PMID:12684517, PMID:15286787
